MNXR153949: reaction in the MetaNetX namespace

Reaction: 3'-S-hydroxy-pravastatin-tetranor-CoA (MNXM744435) [side 1] = 3'-S-hydroxy-pravastatin-tetranor-CoA (MNXM744435) [side 2]
Mass and charge balanced. Transport between compartments.
Compounds:
- 3'-S-hydroxy-pravastatin-tetranor-CoA (MNXM744435; biggM:3hpvstetcoa)

The same reaction in each source database:
- BiGG 3HPVSTETCOAitm: 3'-S-hydroxy-pravastatin-tetranor-CoA [cytosol] = 3'-S-hydroxy-pravastatin-tetranor-CoA [mitochondrion]
- BiGG 3HPVSTETCOAitx: 3'-S-hydroxy-pravastatin-tetranor-CoA [cytosol] = 3'-S-hydroxy-pravastatin-tetranor-CoA [peroxisome]
